Automatic matches of the figure's words to Homo sapiens gene names (unchecked): DLEU1, NOMO1, GAS2L1, NCLN, OAS1, DRAP1, DNASE2, SPCS2, ARHGEF10L, DHX58, RFXANK, HLA-G

Caption: The illustration of genes in a pathway associated with dermatological diseases and conditions, immunological disease and inflammatory disease (table ) (filter set to p < 0.05 after false discovery rate correction) in vitiligo patients compared to controls. Gene expression profiles were uploaded to the Ingenuity Pathway Analysis software and based on the differential expression of these genes, the most relevant biochemical network with functional links is found. Green: decreased expression level in patients vs. controls; red: increased expression level; gray: similar expression level; white: no associations between vitiligo and the gene were found. The numbers reflect the t value of the statistical comparison with the Bayes moderated t test. The figure was generated through the use of the Ingenuity Pathway Analysis (IPA, Ingenuity Systems, http://www.ingenuity.com).
Paper: Whole Transcriptome Analysis (RNA Sequencing) of Peripheral Blood Mononuclear Cells of Vitiligo Patients. E. Reimann, et al. Dermatopathology (Basel). 2014 Jan-Jul;1(1):11-23. PMC4772995, Fig. 2
Pathway figure: Whole Transcriptome Analysis (RNA Sequencing) of Peripheral Blood Mononuclear Cells of Vitiligo Patients.
